Reaction: 10Z-heptadecenoyl-CoA (MNXM1104006) + diphosphate (MNXM11) + H(+) (MNXM1) + AMP (MNXM728294) = ATP (MNXM3) + CoA (MNXM727276) + (10Z)-heptadecenoic acid (MNXM727337)
Mass and charge balanced.
Compounds:
- 10Z-heptadecenoyl-CoA (MNXM1104006; chebi:180814), C38H62N7O17P3S, charge -4, SMILES CCCCCC/C=C\CCCCCCCCC(=O)SCCNC(=O)CCNC(=O)[C@H](O)C(C)(C)COP(=O)([O-])OP(=O)([O-])OC[C@H]1O[C@@H](N2C=NC3=C2N=CN=C3N)[C@H](O)[C@@H]1OP(=O)([O-])[O-]
- diphosphate (MNXM11; chebi:33019), HO7P2, charge -3, SMILES [H]OP(=O)([O-])OP(=O)([O-])[O-]
- H(+) (MNXM1; mnx:PROTON), H, charge 1, SMILES [H+]
- AMP (MNXM728294; chebi:456215), C10H12N5O7P, charge -2, SMILES NC1=NC=NC2=C1N=CN2[C@@H]1O[C@H](COP(=O)([O-])[O-])[C@@H](O)[C@H]1O
- ATP (MNXM3; chebi:30616), C10H12N5O13P3, charge -4, SMILES NC1=NC=NC2=C1N=CN2[C@@H]1O[C@H](COP(=O)([O-])OP(=O)([O-])OP(=O)([O-])[O-])[C@@H](O)[C@H]1O
- CoA (MNXM727276; chebi:57287), C21H32N7O16P3S, charge -4, SMILES CC(C)(COP(=O)([O-])OP(=O)([O-])OC[C@H]1O[C@@H](N2C=NC3=C2N=CN=C3N)[C@H](O)[C@@H]1OP(=O)([O-])[O-])[C@@H](O)C(=O)NCCC(=O)NCCS
- (10Z)-heptadecenoic acid (MNXM727337; chebi:75094), C17H32O2, charge 0, SMILES CCCCCC/C=C\CCCCCCCCC(=O)O

The same reaction in each source database:
- BiGG: AMP C10H12N5O7P + Diphosphate + 10Z-Heptadecenoyl Coenzyme A = ATP C10H12N5O13P3 + Coenzyme A + 10Z-Heptadecenoic Acid
- BiGG: AMP C10H12N5O7P + Diphosphate + 10Z-Heptadecenoyl Coenzyme A = Coenzyme A + ATP C10H12N5O13P3 + 10Z-Heptadecenoic Acid
- VMH: ATP + Coenzyme A + 10Z-Heptadecenoic acid => AMP + Diphosphate + 10Z-Heptadecenoyl Coenzyme A

Names: Long-Chain-Fatty-Acid Coenzyme A Ligase

Source identifiers: BiGG HMR_0241, BiGG HMR_2955, VMH HMR_0241, VMH HMR_2955
MetaNetX MNXR158272
